CHKA: pathway-derived functional interactions
Reactome functional interaction network. Organism: Homo sapiens.

- CHKA is functionally linked, without direction, to [same complex] CHKB.